Possible Homo sapiens genes, matched automatically to the figure's text: CAMP

Caption: Consensus model of the signal transduction pathway of pancreatic β-cells. Metabolism–secretion coupling of β-cells requires the sequential activation of glycolysis, mitochondrial oxidative metabolism and Ca2+ entry through the plasma membrane. Glucose stimulates glycolysis and pyruvate production. Pyruvate triggers mitochondrial metabolism and the formation of the reduced form of nicotinamide adenine dinucleotide NADH (by the TCA cycle), which is the fuel for the respiratory complexes (1,2,3,4), enabling ATP production by ATP-synthase (5). ATP inhibits the KATP channel, inducing membrane depolarization (ΔΨ↓) and Ca2+ entry through voltage-gated Ca2+ channels, promoting insulin secretion. Ca2+ is taken up in parallel by mitochondria via the mitochondrial Ca2+ uniporter (MCU) and facilitates sustained insulin secretion. The amplifying pathway of metabolism–secretion coupling is co-generated by additive coupling factors. Additional players contributing to Ca2+ homeostasis are mentioned in the main text.
Paper: Mitochondrial Calcium Signaling in Pancreatic β-Cell. Anna Weiser, et al. Int J Mol Sci. 2021 Mar;22(5):2515. PMC7959128, F1
Pathway figure: Consensus model of the signal transduction pathway of pancreatic Beta-cells
